MNXR164292: reaction in the MetaNetX namespace

Reaction: an apo-[methionine synthase] + cob(II)alamin-[CblC-CblD complex] = a [cyanocobalamin reductase CblC] + a [cobalamin trafficking protein CblD] + cob(II)alamin-[methionine synthase]
Not balanced or not checked.

The same reaction in each source database:
- MetaCyc RXN-19363: cob(II)alamin-[CblC-CblD complex] + an apo-[methionine synthase] + H+ => cob(II)alamin-[methionine synthase] + a [cyanocobalamin reductase CblC] + a [cobalamin trafficking protein CblD]
